Possible Homo sapiens genes, matched automatically to the figure's text: NPS, CNP, PGC
Possible Mus musculus genes, matched automatically to the figure's text: Nps, Cnp, Pgc

Caption: Guanylyl cyclase-cGMP signaling pathway. The guanylyl cyclase (GC) catalyzes the production of cGMP from GTP. NO, NO donors, and sGC stimulators activate the soluble GC (sGC), a heterodimer with a heme prosthetic group in its reduced iron (Fe2+) state, whereas the sGC activators activate the heme-free sGC, independent of NO. The natriuretic peptides (NPs) as well as NP analogs activate the particulate GC (pGC). The membrane-permeable cGMP analogs lead directly to an increase of the intracellular cGMP level. Cyclic GMP binds to cGMP-dependent protein kinases (PKGs), cGMP-gated ion channels (CGCs), and cyclic nucleotide-regulated phosphodiesterases (PDEs), which modulate several downstream cellular and physiological responses. PDE5 is a cGMP-specific PDE that inhibits the degradation of cGMP to 5′-GMP. MRP4/5 act as exporters for cGMP. Abbreviations are: ANP, atrial natriuretic peptide; BNP, B-type natriuretic peptide; CNP, C-type natriuretic peptide; MEP4/5, multidrug resistance proteins 4 and 5; NO, nitric oxide.
Paper: Guanylyl Cyclase-cGMP Signaling Pathway in Melanocytes: Differential Effects of Altered Gravity in Non-Metastatic and Metastatic Cells. Krassimira Ivanova, et al. Int J Mol Sci. 2020 Feb;21(3):1139. PMC7037284, F1
Pathway figure: Guanylyl cyclase-cGMP signaling pathway
